Automatic matches of the figure's words to Homo sapiens gene names (unchecked): ERVW-4, SF, REG3A, ASAP2, MRPS30, PAPOLA, PDAP1, TUSC2, ASAP1

Caption: Lipids play key regulatory roles within the nucleus. Within membranes lipids (a) initiate signal cascades via recruitment of nuclear membrane proteins, as is the case in the best understood pathways correlated with extracellular signaling such as hormonal, cell migration signaling, inflammation or apoptotic response, and intracellular metabolic pathways such as the mTOR pathway; (b) as activators of nuclear receptors that activate or repress transcription, as is the case in PPAR-associated transcription and SF-1 targeted expression; and (c) within enigmatic nuclear micro-structures, such as nuclear speckles, where phospholipids mediate mRNA splicing factor activity (SF), polyadenylating polymerase activity (PAP) and modifications such as mRNA capping (CE). All these important activities highlight the importance of nuclear phospholipids in cellular physiology
Paper: Nuclear phosphoinositide regulation of chromatin. Bree L. Hamann, et al. J Cell Physiol. ;233(1):107-123. PMC7399706, F1
Pathway figure: Lipids play key regulatory roles within the nucleus
